MRPL50 (Homo sapiens): relations recorded in Comparative Toxicogenomics Database
Gene-to-gene relations here were derived automatically, often by joining two papers through a shared chemical. They need not mean that one gene acts on the other.

MRPL50 has its expression controlled by NOG [PMID 27188386].
MRPL50 has its state changed by AQP7 [PMID 11972053, 32406909]; AQP9 [PMID 11972053, 19341753, 32406909]; AS3MT [PMID 28537708, 32406909]; CTSL [PMID 23968587, 32406909]; GSTO1 [PMID 16930657, 32406909]; OGA; PNP [PMID 12928150, 19248796, 32406909]; SLCO1B1 [PMID 16479312, 32406909].
MRPL50 is affected by 2,3,7,8-tetrachlorodibenzodioxine [PMID 20106945, 21632981]; 4,4'-sulfonyldiphenol [PMID 31601247]; Vincristine [PMID 23649840]; aflatoxin B1 [PMID 27153756]; all-trans-retinoic acid [PMID 21934132, 33167477]; arsenite(3-) [PMID 32406909]; benzo[a]pyrene [PMID 26238291]; benzo[a]pyrene diol epoxide I [PMID 26238291]; bisphenol A [PMID 29275510]; cadmium dichloride [PMID 26472689]; chloropicrin [PMID 28476498]; cyclosporin A [PMID 25562108]; cylindrospermopsin [PMID 24921660]; dicrotophos [PMID 28302478]; dorsomorphin [PMID 27188386]; enzyme inhibitor [PMID 23301498]; ethyl methanesulfonate [PMID 23649840]; fulvestrant [PMID 31601247]; ivermectin [PMID 32959892]; lipopolysaccharide [PMID 31059760]; methyl methanesulfonate [PMID 23649840]; nickel atom [PMID 25583101]; paracetamol [PMID 25704631, 31059760]; phenobarbital [PMID 19159669]; quercetin [PMID 21632981].
MRPL50 is affected by resorcinol [PMID 22623647]; sunitinib [PMID 31533062]; thimerosal [PMID 27188386]; trichostatin A [PMID 26272509, 27188386]; urethane [PMID 28818685]; valproic acid [PMID 23179753, 26272509, 27188386, 29154799].
MRPL50 is in a complex with G3BP1.